# GAT3
Class: transporter
Family: GABA transporter subfamily
Genes: human SLC6A11; mouse Slc6a11; rat Slc6a11

Ligands:
SNAP-5114 (inhibitor, inhibition, selective; pIC50 5.2; PMID 7874447)